RHEA:83575: L-thyroxine + 3'-phosphoadenylyl sulfate = L-thyroxine sulfate + adenosine 3',5'-bisphosphate + H(+)

Left side:
- L-thyroxine [L-thyroxine zwitterion]: CHEBI:58448; formula C15H11I4NO4, charge 0; SMILES [NH3+][C@@H](Cc1cc(I)c(Oc2cc(I)c(O)c(I)c2)c(I)c1)C(=O)[O-]
- 3'-phosphoadenylyl sulfate [3'-phosphonato-5'-adenylyl sulfate(4−)]: CHEBI:58339; formula C10H11N5O13P2S, charge -4; SMILES Nc1ncnc2c1ncn2[C@@H]1O[C@H](COP(=O)([O-])OS(=O)(=O)[O-])[C@@H](OP(=O)([O-])[O-])[C@H]1O
Right side:
- L-thyroxine sulfate [L-thyroxine sulfate(1−)]: CHEBI:176512; formula C15H10I4NO7S, charge -1; SMILES [NH3+][C@@H](Cc1cc(I)c(Oc2cc(I)c(OS(=O)(=O)[O-])c(I)c2)c(I)c1)C(=O)[O-]
- adenosine 3',5'-bisphosphate [adenosine 3',5'-bismonophosphate(4−)]: CHEBI:58343; formula C10H11N5O10P2, charge -4; SMILES Nc1ncnc2c1ncn2[C@@H]1O[C@H](COP(=O)([O-])[O-])[C@@H](OP(=O)([O-])[O-])[C@H]1O
- H(+) [hydron]: CHEBI:15378; formula H, charge 1; SMILES [H+]
Reaction SMILES (left to right): [NH3+][C@@H](CC1=CC(I)=C(OC2=CC(I)=C(O)C(I)=C2)C(I)=C1)C(=O)[O-].NC1=NC=NC2=C1N=CN2[C@@H]1O[C@H](COP(=O)([O-])OS(=O)(=O)[O-])[C@@H](OP(=O)([O-])[O-])[C@H]1O>>[NH3+][C@@H](CC1=CC(I)=C(OC2=CC(I)=C(OS(=O)(=O)[O-])C(I)=C2)C(I)=C1)C(=O)[O-].NC1=NC=NC2=C1N=CN2[C@@H]1O[C@H](COP(=O)([O-])[O-])[C@@H](OP(=O)([O-])[O-])[C@H]1O.[H+]
Status: approved, chemically balanced.
Gene Ontology function: GO:0004062 aryl sulfotransferase activity
Cross-references: MetaCyc RXN-10614
Specific form of: a phenol + 3'-phosphoadenylyl sulfate = an aryl sulfate + adenosine 3',5'-bisphosphate + H(+) (RHEA:12164)

Enzymes curated in Swiss-Prot (8 proteins, 6 organisms):
- Homo sapiens (Human): SULT1A3, Sulfotransferase 1A3 (P0DMM9; physiological direction left-to-right; experimental; PMID:10199779); SULT1A4, Sulfotransferase 1A4 (P0DMN0; physiological direction left-to-right; experimental; PMID:10199779); SULT1A1, Sulfotransferase 1A1 (P50225; physiological direction left-to-right; experimental; PMID:10199779)
- Bos taurus (Bovine): SULT1A1, Sulfotransferase 1A1 (P50227; physiological direction left-to-right; by similarity)
- Canis lupus familiaris (Dog) (Canis familiaris): SULT1A1, Sulfotransferase 1A1 (Q29476; physiological direction left-to-right; by similarity)
- Macaca fascicularis (Crab-eating macaque) (Cynomolgus monkey): SULT1A1, Sulfotransferase 1A1 (P52846; physiological direction left-to-right; by similarity)
- Mus musculus (Mouse): Sult1a1, Sulfotransferase 1A1 (P52840; physiological direction left-to-right; by similarity)
- Rattus norvegicus (Rat): Sult1a1, Sulfotransferase 1A1 (P17988; physiological direction left-to-right; by similarity)

Literature: PMID:11739018, PMID:9566752
